Alpha-Synuclein Induced Immune Cells Activation and Associated Therapy in Parkinson’s Disease
Alpha-Synuclein Induced Immune Cells Activation and Associated Therapy in Parkinson’s Disease. Ruichen Su, et al. Front Aging Neurosci. 2021;13:769506. PMC8602361, F1

Schematic illustration of neuronal death and protection induced by the activation of microglia via α-synuclein and the relationship between α-synuclein and T cells. Accumulated α-synuclein released from neurons binds the Toll-like receptor 2 (TLR2) or Toll-like receptor 4 (TLR4) to induce a proinflammation cascade. At the same time, nuclear factor-kappa B (NF-κB) is activated to induce the MyD88 pathway for M1 microglia activation. α-synuclein can also be transferred into microglia by exosome. Proinflammatory cytokines such as tumor necrosis factor-α (TNF-α) and interleukin-1β (IL-1β) can be released from activated M1 microglia to result in neuronal death. Damage to the blood–brain barrier (BBB) in Parkinson’s disease (PD) results in the infiltration of T cells including cluster of differentiation 4 + (CD4 +) T cells, cluster of differentiation 4 + (CD8 +) T cells, and regulatory T cells from the peripheral blood that can infiltrate into central nervous system (CNS). In the CNS, microglia and astrocyte act as the antigen-presenting cells (APCs) to present the α-synuclein to the T cells. Activated CD4 + and CD8 + T cells release cytokines that promote neuronal death, while Tregs exert a protective effect on neurons.

Possible Homo sapiens genes, matched automatically to the figure's text: CD4, NLRP3, TLR2, TLR4
